EC 1.1.1.195: cinnamyl-alcohol dehydrogenase (BRENDA) (part 6 of 7)

Protein in Artemisia annua: A0A2Z5D8A5 (sweet wormwood) [Dongming 2018]
Natural substrates and products in Artemisia annua: artemisinic aldehyde + NADPH + H+ -> artemisinic alcohol + NADP+ [Dongming 2018]
Substrates and products in Artemisia annua: 4-coumaryl aldehyde + NADPH + H+ -> 4-coumaryl alcohol + NADP+ [Dongming 2018]; coniferyl aldehyde + NADPH + H+ -> coniferyl alcohol + NADP+ [Dongming 2018]; sinapyl aldehyde + NADPH + H+ -> sinapyl alcohol + NADP+ [Dongming 2018]
Cofactors in Artemisia annua: NADPH [Dongming 2018]
KM in Artemisia annua: 0.00194 mM for sinapyl aldehyde (at pH 7.5 and 30°C) [Dongming 2018]; 0.01076 mM for coniferyl aldehyde (at pH 7.5 and 30°C) [Dongming 2018]; 0.01105 mM for 4-coumaryl aldehyde (at pH 7.5 and 30°C) [Dongming 2018]
kcat in Artemisia annua: 12.36 s-1 for 4-coumaryl aldehyde (at pH 7.5 and 30°C) [Dongming 2018]; 13.82 s-1 for coniferyl aldehyde (at pH 7.5 and 30°C) [Dongming 2018]; 14.03 s-1 for sinapyl aldehyde (at pH 7.5 and 30°C) [Dongming 2018]
kcat/KM in Artemisia annua: 1120 mM-1 s-1 for 4-coumaryl aldehyde (at pH 7.5 and 30°C) [Dongming 2018]; 1280 mM-1 s-1 for coniferyl aldehyde (at pH 7.5 and 30°C) [Dongming 2018]; 7230 mM-1 s-1 for sinapyl aldehyde (at pH 7.5 and 30°C) [Dongming 2018]
Function in Artemisia annua: malfunction (enzyme downregulation or knockout causes a reduction of lignin, which leads to severe plant dwarfism and a decreased biomass as well as decreased plant resistance to pathogens) [Dongming 2018]; metabolism (key enzyme in the biosynthesis of lignin. Artemisinin, arteannuin B, and other sesquiterpenes are profiled in the leaves of enzyme-overexpressing vs. wild-type plants) [Dongming 2018]
Localisation in Artemisia annua: cytosol [Dongming 2018]
Source tissue in Artemisia annua: leaf [Dongming 2018]; seedling [Dongming 2018]
Cloning in Artemisia annua: expressed in Escherichia coli BL21 cells [Dongming 2018]
Purification in Artemisia annua: Ni-NTA column chromatography [Dongming 2018]
Names used in Artemisia annua: CAD [Dongming 2018]; cinnamyl alcohol dehydrogenase [Dongming 2018]

Protein in Pinus taeda: loblolly pine [O'Malley 1992]; studied in [Bedon 2009]
Substrates and products in Pinus taeda: cinnamyl alcohol + NADP+ <=> cinnamaldehyde + NADPH [O'Malley 1992]; coniferyl alcohol + NADP+ <=> coniferyl aldehyde + NADPH + H+ [O'Malley 1992]; sinapyl alcohol + NADP+ <=> sinapaldehyde + NADPH [O'Malley 1992]
Cofactors in Pinus taeda: NADPH [O'Malley 1992]
Inhibitors (-) in Pinus taeda: coniferin (with coniferyl alcohol as substrates, noncompetitive inhibition) [O'Malley 1992]
KM in Pinus taeda: 0.0018 mM for coniferaldehyde [O'Malley 1992]; 0.0046 mM for NADPH (with coniferaldehyde) [O'Malley 1992]; 0.0053 mM for cinnamaldehyde [O'Malley 1992]; 0.0067 mM for NADPH (with cinnamaldehyde) [O'Malley 1992]; 0.147 mM for sinapaldehyde [O'Malley 1992]
Specific activity in Pinus taeda: 0.18 µmol/min/mg (crude extract from differentiating xylem) [O'Malley 1992]
Source tissue in Pinus taeda: seed (developing) [O'Malley 1992]; xylem (differentiating tissue) [O'Malley 1992]
Subunits in Pinus taeda: dimer (2 * 44000, SDS-PAGE) [O'Malley 1992]
Molecular weight in Pinus taeda: 44000 Da (2 * 44000, SDS-PAGE) [O'Malley 1992]; 82000 Da (gel filtration (on Sephacryl 200)) [O'Malley 1992]
pH optimum in Pinus taeda: 7.6 (coniferaldehyde reduction) [O'Malley 1992]; 9 (coniferyl alcohol oxidation dependent on ionic strength) [O'Malley 1992]
Cloning in Pinus taeda: genomic fragment giving the CAD promoter (829 bp) amplified [Bedon 2009]
Names used in Pinus taeda: CAD [Bedon 2009]; cinnamyl alcohol dehydrogenase [Bedon 2009]

Protein in Oryza sativa: gene Gold-hull-and-internode2, i.e. gene GH2 [Zhang 2006]
Substrates and products in Oryza sativa: coniferyl aldehyde + NADPH <=> coniferyl alcohol + NADP+ (recombinant enzyme encoded by gene GH2) [Zhang 2006]; gene GH2 encodes a multifunctional enzyme [Zhang 2006]; sinapyl aldehyde + NADPH + H+ <=> sinapyl alcohol + NADP+ (recombinant enzyme encoded by gene GH2) [Zhang 2006]
KM in Oryza sativa: kinetics [Zhang 2006]; 0.0044 mM for coniferyl aldehyde (pH 8.8, 30°C, recombinant enzyme encoded by GH2) [Zhang 2006]; 0.0208 mM for sinapyl aldehyde (pH 8.8, 30°C, recombinant enzyme encoded by GH2) [Zhang 2006]
kcat in Oryza sativa: 1.3 s-1 for coniferyl aldehyde (pH 8.8, 30°C, recombinant enzyme encoded by GH2) [Zhang 2006]; 3.4 s-1 for sinapyl aldehyde (pH 8.8, 30°C, recombinant enzyme encoded by GH2) [Zhang 2006]
Specific activity in Oryza sativa: 0.0014 µmol/min/mg (substrate coniferyl aldehyde, recombinant enzyme encoded by GH2) [Zhang 2006]; 0.0036 µmol/min/mg (substrate sinapyl aldehyde, recombinant enzyme encoded by GH2) [Zhang 2006]
Source tissue in Oryza sativa: husk [Zhang 2006]; internode [Zhang 2006]; panicle [Zhang 2006]; root [Zhang 2006]
Variants in Oryza sativa: the GH2-mutant cells are enzyme-inactive and lignin-deficient [Zhang 2006]
pH optimum in Oryza sativa: 8.8 (assay at) [Zhang 2006]
Temperature optimum in Oryza sativa: 30 °C (assay at) [Zhang 2006]
Cloning in Oryza sativa: gene Gold-hull-and-internode2, i.e. gene GH2, DNA and amino acid sequence determination and analysis, map-based cloning approach, phylogenetic and expression pattern analysis, expression of GH2 in Escherichia coli [Zhang 2006]
Purification in Oryza sativa: recombinant GH2-encoded CAD from Escherichia coli [Zhang 2006]
Application in Oryza sativa: agriculture (gene GH2 can be useful in engineering of rice, to optimize the important crop plant) [Zhang 2006]
Names used in Oryza sativa: CAD [Zhang 2006]

Protein in Pinus radiata: gene CAD [Moeller 2005]; studied in [Moeller 2006]
Natural substrates and products in Pinus radiata: the enzyme is involved in biosynthesis of monolignols, it is not rate-limiting for lignin production under physiologic conditions [Moeller 2005]; cinnamyl alcohol + NADP+ -> cinnamyl aldehyde + NADPH (the enzyme is involved in lignin synthesis and increases concomitantly with cell differentiation) [Moeller 2006]; liginification and lignin topochemistry indifferent samples, overview [Moeller 2006]
Substrates and products in Pinus radiata: cinnamyl alcohol + NADP+ -> cinnamyl aldehyde + NADPH [Moeller 2006]
Cofactors in Pinus radiata: NADP+ [Moeller 2006]
Activators (+) in Pinus radiata: the enzyme is not nduced by stress, but is related to cell wall lignification [Moeller 2006]
Specific activity in Pinus radiata: 0.00125 µmol/min/mg (induced cell culture) [Moeller 2006]
Source tissue in Pinus radiata: callus culture [Moeller 2005]; cell culture (xylem-derived) [Moeller 2005]; callus culture (from xylem strings of shoots of a three-year-old tree) [Moeller 2006]; cell culture [Moeller 2006]; shoot [Moeller 2006]; xylem [Moeller 2006]
Variants in Pinus radiata: down-regulation of CAD expression in callus cultures by RNAi method leads to an reduction of 80% of enzyme activity and the accumulation of dihydroconiferyl alcohol, DHCA [Moeller 2005]
pH optimum in Pinus radiata: 8.8 (assay at) [Moeller 2006]
Temperature optimum in Pinus radiata: 30 °C (assay at) [Moeller 2006]
Cloning in Pinus radiata: gene CAD, genetic organization, DNA and amino acid sequence determination [Moeller 2005]
Names used in Pinus radiata: CAD [Moeller 2005, Moeller 2006]; cinnamyl alcohol dehydrogenase [Moeller 2005, Moeller 2006]

Protein in Prunus persica: studied in [Kutsuki 1982]; yellow-fleshed NMF Oro A and MF Springcrest, and blood-flesh MF Sanguinella [Gabotti 2015]
Natural substrates and products in Prunus persica: one of the regulating enzymes which controls the formation of guaiacyl and syringyl lignins [Kutsuki 1982]; coniferyl alcohol + NADP+ <=> coniferyl aldehyde + NADPH + H+ [Gabotti 2015]
Substrates and products in Prunus persica: coniferyl alcohol + NADP+ <=> coniferyl aldehyde + NADPH + H+ [Kutsuki 1982]; sinapyl alcohol + NADP+ <=> sinapaldehyde + NADPH [Kutsuki 1982]
Cofactors in Prunus persica: NADPH [Kutsuki 1982]; NADP+ [Gabotti 2015]; NADPH (the NADPH-binding motif [GXG(X)2G] is present in all isoforms) [Gabotti 2015]
Metals and ions in Prunus persica: Zn2+ (required, Zn1-binding motif [GHE(X)2G(X)5G(X)2 V] and Zn2-binding motif [GD(X)9,10C(X)2C(X)2C(X)7C] occur in most of the isozymes, overview) [Gabotti 2015]
Function in Prunus persica: evolution (a total of 24 putative full-length PRUPE_CAD genes are identified (in silico analysis) in the peach genome, overview) [Gabotti 2015]; physiological function (the enzyme CAD activity is related to neither lignification nor differences in flesh firmness in the cultivars non-melting flesh Oro A/melting flesh Springcrest and Sanguinella, and color, blood-flesh Sanguinella, but might play a role in fruit ripening) [Gabotti 2015]
Source tissue in Prunus persica: fruit (high levels of CAD activity/expression in Sanguinella, a blood flesh cultivar, phenolics and lignin contents and CAD activities, overview) [Gabotti 2015]; mesocarp [Gabotti 2015]; in silico analysis of CAD genes [Gabotti 2015]
pH optimum in Prunus persica: 8.8 (coniferyl alcohol oxidation assay at) [Gabotti 2015]
Temperature optimum in Prunus persica: 37 °C (assay at) [Gabotti 2015]
Cloning in Prunus persica: gene CAD, isozyme genotyping, phylogenetic analysis, sequence comparisons, and expression analysis of isozymes [Gabotti 2015]
Names used in Prunus persica: CAD [Gabotti 2015]; cinnamyl alcohol dehydrogenases [Gabotti 2015]

Protein in Fragaria x ananassa: Q9ATW1 (gene Fxcad1; cv. Chandler, octaploid cultivar, gene Fxcad1 and Fxcad2) [Blanco-Portales 2002]
Natural substrates and products in Fragaria x ananassa: cinnamaldehyde + NADPH -> cinnamyl alcohol + NADP+ (key enzyme in lignin biosynthesis) [Blanco-Portales 2002]
Substrates and products in Fragaria x ananassa: coniferyl aldehyde + NADPH -> coniferol + NADP+ [Blanco-Portales 2002]
Cofactors in Fragaria x ananassa: NADPH [Blanco-Portales 2002]
Source tissue in Fragaria x ananassa: achene [Blanco-Portales 2002]; flower [Blanco-Portales 2002]; fruit (expression in all fruit ripening stages) [Blanco-Portales 2002]; leaf [Blanco-Portales 2002]; lignifying cell [Blanco-Portales 2002]; tissue expression study, no enzyme expression in root [Blanco-Portales 2002]; plant pedicel [Blanco-Portales 2002]; receptacle [Blanco-Portales 2002]; stolon [Blanco-Portales 2002]
pH optimum in Fragaria x ananassa: 6.5 (assay at) [Blanco-Portales 2002]
Temperature optimum in Fragaria x ananassa: 30 °C (assay at) [Blanco-Portales 2002]
Cloning in Fragaria x ananassa: genes Fxcad1 and Fxcad2, DNA and amino acid sequence determination and analysis, expression of gene Fxcad1 in Escherichia coli and in Pichia pastoris, in the latter case as an extracellular protein [Blanco-Portales 2002]
Names used in Fragaria x ananassa: CAD [Blanco-Portales 2002]; cinnamyl alcohol dehydrogenase [Blanco-Portales 2002]

Protein in Zea mays: studied in [Mansell 1974, Fornale 2012, Liu 2021]; B6U7D8, CAD2 (J7FTC5) (B6U7D8: isoform CAD2; CAD2 (J7FTC5): truncated isoform CAD2) [Chen 2012]
Natural substrates and products in Zea mays: 4-coumaric aldehyde + NADPH + H+ -> 4-coumaric alcohol + NADP+ [Liu 2021]; cinnamyl aldehyde + NADPH + H+ -> cinnamyl alcohol + NADP+ [Liu 2021]; coniferyl aldehyde + NADPH + H+ -> coniferyl alcohol + NADP+ [Liu 2021]; sinapyl aldehyde + NADPH + H+ -> sinapyl alcohol + NADP+ [Liu 2021]
Cofactors in Zea mays: NADPH [Liu 2021]
Specific activity in Zea mays: overview [Mansell 1974]
Function in Zea mays: physiological function (after repression of cinnamyl alcohol dehydrogenase by RNAi, cell walls of plant stems contain a lignin polymer with a slight reduction in the S-to-G ratio without affecting the total lignin content. These cell walls accumulate higher levels of cellulose and arabinoxylans. In contrast, cell walls of midribs present a reduction in the total lignin content and of cell wall polysaccharides in RNAi-treated plants. Although to a different extent, the changes induced by the repression of CAD activity produce midribs and stems more degradable than wild-type plants. Cinnamyl alcohol dehydrogenase-RNAi-treated plants grown in the field present a wild-type phenotype and produce higher amounts of dry biomass and higher levels of ethanol compared to wild-type) [Fornale 2012]; malfunction (isoform CAD2 downregulation improves saccharification efficiency. CAD2 enzyme-deficient mutants accumulate feruloyl and sinapoyl hexose conjugates. The total amount of lignin is reduced in the mutants, and only minor amounts of hydroxycinnamaldehydes are incorporated. Oligolignols composed of coniferyl and sinapyl alcohols are reduced, whereas those with one sinapaldehyde unit are increased in abundance in cad2 mutants) [Liu 2021]; physiological function (the enzyme is involved in lignification) [Liu 2021]
Variants in Zea mays: maize brown midrib mutant plants, bm1, have reduced lignin content and offer significant advantages when used in silage and biofuel applications. Allele bm1-das1 contains an insertion, which results in a truncated protein of 48amino acids. The levels of cad2 mRNA in the midribs of bm1-das1 are reduced by 91%, leading to reductions in total lignin contents by 24% [Chen 2012]; maize brown midrib mutant plants, bm1, have reduced lignin content and offer significant advantages when used in silage and biofuel applications. Allele bm1-ref contains a two-nucleotide insertion in the 3rd exon, which results in a truncated protein of 147 amino acids. The levels of cad2 mRNA in the midribs of bm1-ref are reduced by 86%, leading to reductions in total lignin contents by 30% [Chen 2012]
Application in Zea mays: agriculture (maize brown midrib mutant plants, bm1, have reduced lignin content and offer significant advantages when used in silage and biofuel applications. Allele bm1-das1 contains an insertion, which results in a truncated protein of 48amino acids. The levels of cad2 mRNA in the midribs of bm1-das1 are reduced by 91%, leading to reductions in total lignin contents by 24%) [Chen 2012]; agriculture (maize brown midrib mutant plants, bm1, have reduced lignin content and offer significant advantages when used in silage and biofuel applications. Allele bm1-ref contains a two-nucleotide insertion in the 3rd exon, which results in a truncated protein of 147 amino acids. The levels of cad2 mRNA in the midribs of bm1-ref are reduced by 86%, leading to reductions in total lignin contents by 30%) [Chen 2012]
Names used in Zea mays: CAD2 [Chen 2012, Liu 2021]; cinnamyl alcohol dehydrogenase 2 [Chen 2012, Liu 2021]

Protein in Camellia sinensis: F6L7F4, F6L7F5, G4VV62 (F6L7F4: isoform CAD1; F6L7F5: isoform CAD3; G4VV62: isoform CAD2) [Deng 2013]
Expression in Camellia sinensis: presence of abscisic acid does not induce isoform CAD2 expression [Deng 2013]; up-regulated (expression of isoform CAD3 is strongly up-regulated in tea plants after Ectropic oblique attack and mechanical damage. Presence of abscisic acid induces isoform CAD3 expression) [Deng 2013]; up-regulated (methyl jasmonate and salicylic acid elevate the expression of isoform CAD1) [Deng 2013]; up-regulated (methyl jasmonate and salicylic acid elevate the expression of isoform CAD2) [Deng 2013]
Subunits in Camellia sinensis: x * 35620, calculated [Deng 2013]; x * 38929, calculated [Deng 2013]; x * 41710, calculated [Deng 2013]
Molecular weight in Camellia sinensis: 35620 Da (x * 35620, calculated) [Deng 2013]; 38929 Da (x * 38929, calculated) [Deng 2013]; 41710 Da (x * 41710, calculated) [Deng 2013]
pH optimum in Camellia sinensis: 6 [Deng 2013]
Temperature optimum in Camellia sinensis: 30 °C [Deng 2013]
pI in Camellia sinensis: 5.5 (calculated) [Deng 2013]; 6.5 (calculated) [Deng 2013]; 7.6 (calculated) [Deng 2013]
Cloning in Camellia sinensis: expression in Escherichia coli [Deng 2013]

Protein in Aralia cordata: studied in [Hibino 1993]
Substrates and products in Aralia cordata: coniferyl alcohol + NADP+ -> coniferyl aldehyde + NADPH + H+ [Hibino 1993]; sinapyl alcohol + NADP+ -> sinapaldehyde + NADPH [Hibino 1993]
Cofactors in Aralia cordata: NADP+ [Hibino 1993]; NADPH [Hibino 1993]
KM in Aralia cordata: 0.0018 mM for coniferyl aldehyde [Hibino 1993]; 0.0048 mM for NADP+ [Hibino 1993]; 0.0069 mM for coniferyl alcohol [Hibino 1993]; 0.0072 mM for sinapyl aldehyde [Hibino 1993]; 0.0081 mM for NADPH [Hibino 1993]; 0.0166 mM for sinapyl alcohol [Hibino 1993]
Specific activity in Aralia cordata: 0.00007 µmol/min/mg (crude extract from young etiolated shoots) [Hibino 1993]
Source tissue in Aralia cordata: shoot (etiolated young shoot) [Hibino 1993]
Subunits in Aralia cordata: dimer (alphabeta, 2 * 39000, SDS-PAGE) [Hibino 1993]
Molecular weight in Aralia cordata: 39000 Da (alphabeta, 2 * 39000, SDS-PAGE) [Hibino 1993]; 72000 Da (gel filtration (with Superose 12)) [Hibino 1993]

Protein in Geobacillus stearothermophilus: studied in [Pennacchio 2013]
Natural substrates and products in Geobacillus stearothermophilus: cinnamaldehyde + NADH + H+ <=> cinnamyl alcohol + NAD+ [Pennacchio 2013]; cinnamyl alcohol + NAD+ <=> cinnamaldehyde + NADH + H+ [Pennacchio 2013]
KM in Geobacillus stearothermophilus: 0.016 mM for NADH (pH 7.5, 50°C) [Pennacchio 2013]; 0.03 mM for cinnamaldehyde (pH 7.5, 50°C) [Pennacchio 2013]; 0.11 mM for cinnamyl alcohol (pH 8.8, 50°C) [Pennacchio 2013]; 0.45 mM for NAD+ (pH 8.8, 50°C) [Pennacchio 2013]
kcat in Geobacillus stearothermophilus: 33 s-1 for NAD+ (pH 8.8, 50°C) [Pennacchio 2013]; 43 s-1 for NADH (pH 7.5, 50°C) [Pennacchio 2013]; 43 s-1 for cinnamyl alcohol (pH 8.8, 50°C) [Pennacchio 2013]; 55 s-1 for cinnamaldehyde (pH 7.5, 50°C) [Pennacchio 2013]
kcat/KM in Geobacillus stearothermophilus: 73 mM-1 s-1 for NAD+ (pH 8.8, 50°C) [Pennacchio 2013]; 391 mM-1 s-1 for cinnamyl alcohol (pH 8.8, 50°C) [Pennacchio 2013]; 1835 mM-1 s-1 for cinnamaldehyde (pH 7.5, 50°C) [Pennacchio 2013]; 2687 mM-1 s-1 for NADH (pH 7.5, 50°C) [Pennacchio 2013]
Application in Geobacillus stearothermophilus: synthesis (synthesis of cinnamyl alcohol from cinnamaldehyde using the isolated enzyme or by expression of enzyme in Escherichia coli. The reduction of cinnamaldehyde by the isolated enzyme occurrs in 3 h at 50°C with 97% conversion, and yields high purity cinnamyl alcohol with a yield of 88% and a productivity of 50 g/g enzyme. The reduction of 12.5 g/l cinnamaldehyde by whole cells in 6 h, at 37 °C and no requirement of external cofactor occurrs with 97% conversion, 82% yield of 98% pure alcohol and a productivity of 34 mg/g wet cell weight) [Pennacchio 2013]

Protein in Picea abies: studied in [Luderitz 1981, Mansell 1974]
Substrates and products in Picea abies: coniferyl alcohol + NADP+ <=> coniferyl aldehyde + NADPH + H+ [Luderitz 1981]; p-coumaryl alcohol + NADP+ <=> p-coumaraldehyde + NADPH [Luderitz 1981]; sinapyl alcohol + NADP+ <=> sinapaldehyde + NADPH [Luderitz 1981]; coniferyl alcohol + NADP+ -> coniferyl aldehyde + NADPH + H+ [Mansell 1974]; p-coumaryl alcohol + NADP+ -> p-coumaraldehyde + NADPH [Mansell 1974]
Cofactors in Picea abies: NADPH [Luderitz 1981]
Specific activity in Picea abies: 64.56 µmol/min/mg [Luderitz 1981]; overview [Mansell 1974]
Source tissue in Picea abies: cambium (sap) [Luderitz 1981]
pH optimum in Picea abies: 6.1 [Luderitz 1981]
pH range in Picea abies: 4.5-8.5 (pH 4.5: about 55% of activity maximum, pH 8.5: about 30% of activity maximum) [Luderitz 1981]
Stability in Picea abies: 2-mercaptoethanol: stable in presence of high concentration [Luderitz 1981]; ethylene glycol stabilizes dilute solutions [Luderitz 1981]
Storage in Picea abies: -20°C, NADP+, mercaptoethanol, ethylene glycol, several months [Luderitz 1981]

Protein in Ginkgo biloba: studied in [Kutsuki 1982, Mansell 1974]; E5F5P7 [Cheng 2013]
Natural substrates and products in Ginkgo biloba: one of the regulating enzymes which controls the formation of guaiacyl and syringyl lignins [Kutsuki 1982]
Substrates and products in Ginkgo biloba: coniferyl alcohol + NADP+ <=> coniferyl aldehyde + NADPH + H+ [Kutsuki 1982]; sinapyl alcohol + NADP+ <=> sinapaldehyde + NADPH [Kutsuki 1982]; coniferyl alcohol + NADP+ -> coniferyl aldehyde + NADPH + H+ [Mansell 1974]
Cofactors in Ginkgo biloba: NADPH [Kutsuki 1982]
Specific activity in Ginkgo biloba: overview [Mansell 1974]
Function in Ginkgo biloba: physiological function (the change in lignin content has some linear correlation with the expression level of isoform CAD1 mRNA in different tissues) [Cheng 2013]
Expression in Ginkgo biloba: up-regulated (treatment of seedling with exogenous abscisic acid, salicylic acid, ethephon, ultraviolet and wounding leads to increase in expression) [Cheng 2013]
Source tissue in Ginkgo biloba: root (constitutively expressed) [Cheng 2013]; stem (constitutively expressed) [Cheng 2013]
Subunits in Ginkgo biloba: x * 38700, calculated [Cheng 2013]
Molecular weight in Ginkgo biloba: 38700 Da (x * 38700, calculated) [Cheng 2013]
pI in Ginkgo biloba: 5.7 (calculated) [Cheng 2013]

Protein in Petroselinum crispum: studied in [Logemann 1997]
Substrates and products in Petroselinum crispum: 3-methoxybenzylalcohol + NADP+ -> 3-methoxybenzaldehyde + NADPH [Logemann 1997]; 4-methoxybenzylalcohol + NADP+ -> 4-methoxybenzaldehyde + NADPH [Logemann 1997]; benzylalcohol + NADP+ -> benzaldehyde + NADPH [Logemann 1997]; cinnamyl alcohol + NADP+ -> cinnamaldehyde + NADPH [Logemann 1997]; coniferyl alcohol + NADP+ -> coniferyl aldehyde + NADPH + H+ [Logemann 1997]; not: sinapaldehyde, 4-hydroxybenzaldehyde, vanillin, 4-hydroxy-3,5-dimethoxybenzaldehyde, 3,4-dimethoxybenzaldehyde, salicylaldehyde, 2-methoxybenzaldehyde, mannose, acetaldehyde [Logemann 1997]; p-coumaryl alcohol + NADP+ -> p-coumaraldehyde + NADPH [Logemann 1997]
KM in Petroselinum crispum: 0.012 mM for coniferaldehyde [Logemann 1997]; 0.037 mM for cinnamaldehyde [Logemann 1997]; 0.048 mM for 4-coumaraldehyde [Logemann 1997]; 0.069 mM for benzaldehyde [Logemann 1997]; 0.106 mM for 3-Methoxybenzaldehyde [Logemann 1997]; 0.13 mM for 4-methoxybenzaldehyde [Logemann 1997]
Molecular weight in Petroselinum crispum: 38570 Da (calculated from cDNA sequence) [Logemann 1997]

Protein in Populus tremula x Populus alba: studied in [Samaj 1998, Oezparpucu 2017]
Cofactors in Populus tremula x Populus alba: NADPH [Oezparpucu 2017]
Function in Populus tremula x Populus alba: malfunction (enzyme downregulation results in a significant decrease in both elastic modulus and yield stress while wood density and cellulose microfibril angle are not affected. Enzyme-downregulated poplars show increased incorporation of hydroxycinnamaldehydes. Enzyme downregulation results in red xylem tissue) [Oezparpucu 2017]
Source tissue in Populus tremula x Populus alba: axillary bud (shell zone, immunogold-electron microscopy of shoot apex) [Samaj 1998]; cambium (immunogold-electron microscopy of mature stems) [Samaj 1998]; procambium (immunogold-electron microscopy of shoot apex) [Samaj 1998]; protoxylem (developing, immunogold-electron microscopy of shoot apex) [Samaj 1998]; ray cell (immunogold-electron microscopy of mature stems) [Samaj 1998]; shoot [Samaj 1998]; shoot tip (immunogold-electron microscopy of shoot apex) [Samaj 1998]; stem (mature stem) [Samaj 1998]; xylem (young, immunogold-electron microscopy of mature stems) [Samaj 1998]
Molecular weight in Populus tremula x Populus alba: 43000 Da (Western blot analysis) [Samaj 1998]
Names used in Populus tremula x Populus alba: CAD [Oezparpucu 2017]; cinnamyl alcohol dehydrogenase [Oezparpucu 2017]

Protein in Pinus thunbergii: Japanese black pine [Kutsuki 1982]
Natural substrates and products in Pinus thunbergii: one of the regulating enzymes which controls the formation of guaiacyl and syringyl lignins [Kutsuki 1982]
Substrates and products in Pinus thunbergii: 3,4-dimethoxycinnamyl alcohol + NADP+ -> 3,4-dimethoxycinnamaldehyde + NADPH [Kutsuki 1982]; cinnamaldehyde + NADPH + H+ <=> cinnamyl alcohol + NADP+ [Kutsuki 1982]; coniferyl alcohol + NADP+ <=> coniferyl aldehyde + NADPH + H+ [Kutsuki 1982]; p-coumaryl alcohol + NADP+ -> p-coumaraldehyde + NADPH [Kutsuki 1982]; sinapyl alcohol + NADP+ <=> sinapaldehyde + NADPH [Kutsuki 1982]
Cofactors in Pinus thunbergii: NADPH [Kutsuki 1982]
KM in Pinus thunbergii: 0.0068 mM for NADPH [Kutsuki 1982]; 0.0091 mM for coniferaldehyde [Kutsuki 1982]; 0.014 mM for cinnamaldehyde [Kutsuki 1982]; 0.03 mM for p-coumaraldehyde [Kutsuki 1982]; 0.043 mM for 3,4-dimethoxycinnamaldehyde [Kutsuki 1982]
Specific activity in Pinus thunbergii: 0.6 µmol/min/mg [Kutsuki 1982]

Protein in Panax ginseng: studied in [Ali 2005, Ali 2006, Ali 2007]
Substrates and products in Panax ginseng: coniferyl alcohol + NADP+ -> coniferyl aldehyde + NADPH + H+ [Ali 2006]
Cofactors in Panax ginseng: NADP+ [Ali 2006]
Metals and ions in Panax ginseng: Cu2+ (activates the enzyme activity in vivo by 45% after a 40 days treatment of roots with over 0.05 mM Cu2+) [Ali 2006]
Activators (+) in Panax ginseng: CO2 (high CO2 stimulates progressively the enzyme, as well as of other enzymes involved in metabolism of phenolic compounds, overview) [Ali 2005]; Cinnamyl alcohol dehydrogenase activity remains unaffected by both methyl jasmonate and salicylic acid. This indicates that methyl jasmonate and salicylic acid induce the accumulation of phenolic compounds in ginseng root by altering the phenolic synthesis enzymes [Ali 2007]
Specific activity in Panax ginseng: enzyme activity in roots at different CO2 concentrations for different periods of time, overview [Ali 2005]
Source tissue in Panax ginseng: cell suspension culture [Ali 2005]; root [Ali 2005, Ali 2006]; cell suspension culture (from roots) [Ali 2006]; root (root suspension culture, 40 day-old adventitious root) [Ali 2007]
pH optimum in Panax ginseng: 8.8 (assay at) [Ali 2006]
Names used in Panax ginseng: CAD [Ali 2005, Ali 2006]; cinnamyl alcohol dehydrogenase [Ali 2005]

References:
[Luderitz 1981] Luderitz, T.; Grisebach, H. Enzymic synthesis of lignin precursors. Comparison of cinnamoyl-CoA reductase and cinnamyl alcohol:NADP+ dehydrogenase from spruce (Picea abies L.) and soybean (Glycine max L.) (1981), Eur. J. Biochem., 119, 115-124.
[Kutsuki 1982] Kutsuki, H.; Shimada, M.; Higuchi, T. Regulatory role of cinnamyl alcohol dehydrogenase in the formation of guaiacyl and syringyl lignins (1982), Phytochemistry, 21, 19-23.
[Mansell 1974] Mansell, R.L.; Gross, G.G.; Stöckigt, J.; Franke, H.; Zenk, M.H. Purification and properties of cinnamyl alcohol dehydrogenase from higher plants involved in lignin biosynthesis (1974), Phytochemistry, 13, 2427-2435.
[Logemann 1997] Logemann, E.; Reinold, S.; Somssich, I.E.; Hahlbrock, K. A novel type of pathogen defense-related cinnamyl alcohol dehydrogenase (1997), Biol. Chem., 378, 909-913.
[O'Malley 1992] O'Malley, D.M.; Porter, S.; Sederoff, R.R. Purification, characterization, and cloning of cinnamyl alcohol dehydrogenase in loblolly pine (Pinus taeda L.) (1992), Plant Physiol., 98, 1364-1371.
[Hibino 1993] Hibino, T.; Shibata, D.; Umezawa, T.; Higuchi, T. Purification and partial sequences of Aralia cordata cinnamyl alcohol dehydrogenase (1993), Phytochemistry, 32, 565-567.
[Samaj 1998] Samaj, J.; Hawkins, S.; Lauvergeat, V.; Grima-Pettenati, J.; Boudet, A. Immunolocalization of cinnamyl alcohol dehydrogenase 2 (CAD 2) indicates a good correlation with cell-specific activity of CAD 2 promoter in transgenic poplar shoots (1998), Planta, 204, 437-443.
[Blanco-Portales 2002] Blanco-Portales, R.; Medina-Escobar, N.; Lopez-Raez, J.A.; Gonzalez-Reyes, J.A.; Villalba, J.M.; Moyano, E.; Caballero, J.L.; Munoz-Blanco, J. Cloning, expression and immunolocalization pattern of a cinnamyl alcohol dehydrogenase gene from strawberry (Fragaria x ananassa cv. Chandler) (2002), J. Exp. Bot., 53, 1723-1734.
[Zhang 2006] Zhang, K.; Qian, Q.; Huang, Z.; Wang, Y.; Li, M.; Hong, L.; Zeng, D.; Gu, M.; Chu, C.; Cheng, Z. Gold-hull-and-internode2-gene encodes a primarily multifunctional cinnamyl-alcohol dehydrogenase in rice (2006), Plant Physiol., 140, 972-983.
[Moeller 2005] Moeller, R.; Steward, D.; Phillips, L.; Flint, H.; Wagner, A. Gene silencing of cinnamyl alcohol dehydrogenase in Pinus radiata callus cultures (2005), Plant Physiol. Biochem., 43, 1061-1066.
[Ali 2005] Ali, M.B.; Hahn, E.J.; Paek, K.Y. CO2-induced total phenolics in suspension cultures of Panax ginseng C.A. Mayer roots: role of antioxidants and enzymes (2005), Plant Physiol. Biochem., 43, 449-457.
[Ali 2006] Ali, M.B.; Singh, N.; Shohael, A.M.; Hahn, E.J.; Paek, K. Phenolics metabolism and lignin synthesis in root suspension cultures of Panax ginseng in response to copper stress (2006), Plant Sci., 171, 147-154.
[Moeller 2006] Moeller, R.; Koch, G.; Nanayakkara, B.; Schmitt, U. Lignification in cell cultures of Pinus radiata: activities of enzymes and lignin topochemistry (2006), Tree Physiol., 26, 201-210.
[Ali 2007] Ali, M.B.; Hahn, E.; Paek, K. Methyl jasmonate and salicylic acid induced oxidative stress and accumulation of phenolics in Panax ginseng bioreactor root suspension cultures (2007), Molecules, 12, 607-621.
[Bedon 2009] Bedon, F.; Levasseur, C.; Grima-Pettenati, J.; Seguin, A.; MacKay, J. Sequence analysis and functional characterization of the promoter of the Picea glauca cinnamyl alcohol dehydrogenase gene in transgenic white spruce plants (2009), Plant Cell Rep., 28, 787-800.
[Pennacchio 2013] Pennacchio, A.; Rossi, M.; Raia, C.A. Synthesis of cinnamyl alcohol from cinnamaldehyde with Bacillus stearothermophilus alcohol dehydrogenase as the isolated enzyme and in recombinant E. coli cells (2013), Appl. Biochem. Biotechnol., 170, 1482-1490.
[Deng 2013] Deng, W.W.; Zhang, M.; Wu, J.Q.; Jiang, Z.Z.; Tang, L.; Li, Y.Y.; Wei, C.L.; Jiang, C.J.; Wan, X.C. Molecular cloning, functional analysis of three cinnamyl alcohol dehydrogenase (CAD) genes in the leaves of tea plant, Camellia sinensis (2013), J. Plant Physiol., 170, 272-282.
[Cheng 2013] Cheng, H.; Li, L.; Xu, F.; Cheng, S.; Cao, F.; Wang, Y.; Yuan, H.; Jiang, D.; Wu, C. Expression patterns of a cinnamyl alcohol dehydrogenase gene involved in lignin biosynthesis and environmental stress in Ginkgo biloba (2013), Mol. Biol. Rep., 40, 707-721.
[Fornale 2012] Fornale, S.; Capellades, M.; Encina, A.; Wang, K.; Irar, S.; Lapierre, C.; Ruel, K.; Joseleau, J.P.; Berenguer, J.; Puigdomenech, P.; Rigau, J.; Caparros-Ruiz, D. Altered lignin biosynthesis improves cellulosic bioethanol production in transgenic maize plants down-regulated for cinnamyl alcohol dehydrogenase (2012), Mol. Plant, 5, 817-830.
[Chen 2012] Chen, W.; VanOpdorp, N.; Fitzl, D.; Tewari, J.; Friedemann, P.; Greene, T.; Thompson, S.; Kumpatla, S.; Zheng, P. Transposon insertion in a cinnamyl alcohol dehydrogenase gene is responsible for a brown midrib1 mutation in maize (2012), Plant Mol. Biol., 80, 289-297.
[Gabotti 2015] Gabotti, D.; Negrini, N.; Morgutti, S.; Nocito, F.F.; Cocucci, M. Cinnamyl alcohol dehydrogenases in the mesocarp of ripening fruit of Prunus persica genotypes with different flesh characteristics: changes in activity and protein and transcript levels (2015), Physiol. Plant., 154, 329-348.
[Dongming 2018] Dongming, M.; Chong, X.; Fatima, A.-G.; Hong, W.; Jinfen, Y.; Rika, J.; De-Yu, X. Overexpression of Artemisia annua cinnamyl alcohol dehydrogenase increases lignin and coumarin and reduces artemisinin and other sesquiterpenes (2018), Front. Plant Sci., 9, 828 .
[Liu 2021] Liu, X.; Van Acker, R.; Voorend, W.; Pallidis, A.; Goeminne, G.; Pollier, J.; Morreel, K.; Kim, H.; Muylle, H.; Bosio, M.; Ralph, J.; Vanholme, R.; Boerjan, W. Rewired phenolic metabolism and improved saccharification efficiency of a Zea mays cinnamyl alcohol dehydrogenase 2 (zmcad2) mutant (2021), Plant J., 105, 1240-1257 .
[Oezparpucu 2017] Oezparpucu, M.; Rueggeberg, M.; Gierlinger, N.; Cesarino, I.; Vanholme, R.; Boerjan, W.; Burgert, I. Unravelling the impact of lignin on cell wall mechanics a comprehensive study on young poplar trees downregulated for cinnamyl alcohol dehydrogenase (CAD) (2017), Plant J., 91, 480-490 .